TSC
Type: complex
Organism: Homo sapiens
Identifier: SIGNOR-C101
Members: TSC2, TSC1

Curated causal relations that act on it:
WDR45B (WD repeat domain phosphoinositide-interacting protein 3) up-regulates the quantity of TSC (complex) by binding.
  Evidence (PMID 28561066; Homo sapiens, U2-OS cell): WIPI3 associates with the TSC complex and FIP200. The specific interaction between WIPI3 and the TSC complex was demonstrated by immunopurification of both endogenous TSC1 and TSC2 with GFP-WIPI3 (Fig. 5a). These data suggest that WIPI3 functions in association with the TSC complex to regulate mTOR activity in the lysosomal compartment.

AMPK (complex: PRKAB2, PRKAG1, PRKAA2, PRKAA1, PRKAG3, PRKAG2, PRKAB1) up-regulates the activity of TSC (complex) by phosphorylation; acting in AMPK.
  Evidence (PMID 16959574; Mus musculus, MEF cell): GSK3 inhibits the mTOR pathway by phosphorylating TSC2 in a manner dependent on AMPK-priming phosphorylation

AKT (protein family: AKT1, AKT2, AKT3) down-regulates the activity of TSC (complex) by phosphorylation.
  Evidence (PMID 19593385; Mus musculus, 3T3-L1 cell): In examining the requirements for different Akt-mediated phosphorylation sites on TSC2, we find that only TSC2 mutants lacking all five previously identified Akt sites fully block insulin-stimulated mTORC1 signaling in reconstituted Tsc2 null cells, and this mutant also inhibits adipogenesis

AKT1 (RAC-alpha serine/threonine-protein kinase) down-regulates the activity of TSC (complex) by phosphorylation.
  Evidence (PMID 19593385; Mus musculus, 3T3-L1 cell): In examining the requirements for different Akt-mediated phosphorylation sites on TSC2, we find that only TSC2 mutants lacking all five previously identified Akt sites fully block insulin-stimulated mTORC1 signaling in reconstituted Tsc2 null cells, and this mutant also inhibits adipogenesis
  Evidence (PMID 12150915; Mus musculus, NIH-3T3 cell): We have shown thataktregulates the tsc1-tsc2 complex by directly phosphorylating tsc2. Tsc2 is inactivated by akt-dependent phosphorylation, which destabilizes tsc2 and disrupts its interaction with tsc1. Tsc2 is inactivated by akt-dependent phosphorylation, which destabilizes tsc2 and disrupts its interaction with tsc1akt has been shown to directly phosphorylate two sites on tsc2 (s939 and t1462 on the full-length human protein), which are conserved and phosphorylated in drosophila tsc2, and is likely to phosphorylate two or three additional sites (s981 and s1130/s1132).

AKT2 (RAC-beta serine/threonine-protein kinase) down-regulates the activity of TSC (complex) by phosphorylation.
  Evidence (PMID 19593385; Mus musculus, 3T3-L1 cell): In examining the requirements for different Akt-mediated phosphorylation sites on TSC2, we find that only TSC2 mutants lacking all five previously identified Akt sites fully block insulin-stimulated mTORC1 signaling in reconstituted Tsc2 null cells, and this mutant also inhibits adipogenesis

RPS6K (protein family: RPS6KA5, RPS6KA4, RPS6KA3, RPS6KA2, RPS6KA1) down-regulates the activity of TSC (complex) by phosphorylation.
  Evidence (PMID 15342917; Homo sapiens, HEK-293 cell): The mitogen-activated protein kinase (mapk)-activated kinase, p90 ribosomal s6 kinase (rsk) 1, was found to interact with and phosphorylate tuberin at a regulatory site, ser-1798, located at the evolutionarily conserved c terminus of tuberin. Rsk1 phosphorylation of ser-1798 inhibits the tumor suppressor function of the tuberin/hamartin complex, resulting in increased mtor signaling to s6k1

RPS6KA1 (Ribosomal protein S6 kinase alpha-1) down-regulates the activity of TSC (complex) by phosphorylation.
  Evidence (PMID 15342917; Homo sapiens, HEK-293 cell): The mitogen-activated protein kinase (mapk)-activated kinase, p90 ribosomal s6 kinase (rsk) 1, was found to interact with and phosphorylate tuberin at a regulatory site, ser-1798, located at the evolutionarily conserved c terminus of tuberin. Rsk1 phosphorylation of ser-1798 inhibits the tumor suppressor function of the tuberin/hamartin complex, resulting in increased mtor signaling to s6k1

MYCBP2 (E3 ubiquitin-protein ligase MYCBP2) down-regulates TSC (complex) by ubiquitination.
  Evidence (PMID 14559897; Rattus norvegicus, PC-12 cell): Pam Interacts with the Tuberin-Hamartin Complex—To examine the in vivo association of tuberin and Pam, we performed co-immunoprecipitation experiments in PC12 cells and rat embryonic brain. Immunoprecipitation of tuberin using an anti-tuberin antibody followed by immunoblot analysis showed that endogenous Pam co-immunoprecipitates with tuberin in PC12 cells and embryonic rat brain. Pam Homolog HIW Modulates Tsc1Tsc2 Activity in Drosophila. The enhancement of Tsc1Tsc2 phenotype by the removal of the hiw gene indicates that hiw negatively regulates Tsc1Tsc2 activity in Drosophila eye. Taken together, it is probable that Pam may function as an E3 ligase for tuberin and regulate the ubiquitination and proteasomal degradation of the tuberinhamartin complex particularly in the CNS

TSC1 (Hamartin) is a component of TSC (complex).
  Evidence (PMID 12172553; Homo sapiens): TSC1 and TSC2 proteins form a physical and functional complex in vivo. Here, we show that TSC1-TSC2 inhibits the p70 ribosomal protein S6 kinase 1 (an activator of translation) and activates the eukaryotic initiation factor 4E binding protein 1 (4E-BP1, an inhibitor of translational initiation). These functions of TSC1-TSC2 are mediated by inhibition of the mammalian target of rapamycin (mTOR).

TSC2 (Tuberin) is a component of TSC (complex).
  Evidence (PMID 12172553; Homo sapiens): TSC1 and TSC2 proteins form a physical and functional complex in vivo. Here, we show that TSC1-TSC2 inhibits the p70 ribosomal protein S6 kinase 1 (an activator of translation) and activates the eukaryotic initiation factor 4E binding protein 1 (4E-BP1, an inhibitor of translational initiation). These functions of TSC1-TSC2 are mediated by inhibition of the mammalian target of rapamycin (mTOR).